MNXR137683: Nitrite Reductase

Reaction: nitrite (MNXM107) [side 1] + 3 menaquinol-7 [side 2] = 3 menaquinone-7 (MNXM12236) [side 2] + NH4(+) (MNXM729302) [side 1] + 2 H2O (WATER) [side 1]
Not balanced or not checked. Transport between compartments.
EC numbers: 1.7.2.2 (nitrite reductase (cytochrome; ammonia-forming))

The same reaction in each source database:
- ModelSEED rxn13735 (Nitrite Reductase; NTRIRmq2): H+ [inside] + Nitrite [inside] + 3 mql7 [outside] = 2 H2O [inside] + NH3 [inside] + 3 Menaquinone 7 [outside]
